Organism: Anaeromyxobacter sp. (strain Fw109-5)

Sub-pathway: 5-aminolevulinate from L-glutamyl-tRNA(Glu)
Step 1 of 2: Glutamyl-tRNA reductase 1, gene hemA1 (Anae109_1374), UniProt A7HA35, EC 1.2.1.70
  (S)-4-amino-5-oxopentanoate + tRNA(Glu) + NADP(+) = L-glutamyl-tRNA(Glu) + NADPH + H(+) [RHEA:12344]
  Evidence for the pathway: by sequence model
Step 1 of 2: Glutamyl-tRNA reductase 2, gene hemA2 (Anae109_1845), UniProt A7HBF2, EC 1.2.1.70
  (S)-4-amino-5-oxopentanoate + tRNA(Glu) + NADP(+) = L-glutamyl-tRNA(Glu) + NADPH + H(+) [RHEA:12344]
  Evidence for the pathway: by sequence model
Step 2 of 2: Glutamate-1-semialdehyde 2,1-aminomutase, gene hemL (Anae109_4491), UniProt A7HIX3, EC 5.4.3.8
  (S)-4-amino-5-oxopentanoate = 5-aminolevulinate [RHEA:14265]
  Cofactors: pyridoxal 5'-phosphate
  Location: Cytoplasm
  Evidence for the pathway: by sequence model

Sub-pathway: coproporphyrinogen-III from 5-aminolevulinate
Step 4 of 4: Uroporphyrinogen decarboxylase, gene hemE (Anae109_1128), UniProt A7H9E0, EC 4.1.1.37
  uroporphyrinogen III + 4 H(+) = coproporphyrinogen III + 4 CO2 [RHEA:19865]
  Location: Cytoplasm
  Evidence for the pathway: by sequence model

Pathway: protoporphyrin-IX biosynthesis (porphyrin-containing compound metabolism) in Anaeromyxobacter sp. (strain Fw109-5).
